MNXR166648: reaction in the MetaNetX namespace

Reaction: 2 oxidized [2Fe-2S]-[ferredoxin] + beta-cryptoxanthin + H2O = 2 reduced [2Fe-2S]-[ferredoxin] + all-trans-beta-carotene + O2
Not balanced or not checked.
Compounds:
- oxidized [2Fe-2S]-[ferredoxin] (MNXM1089881; rheaG:10000)
- beta-cryptoxanthin (MNXM729605; chebi:10362), C40H56O, charge 0, SMILES CC1=C(/C=C/C(C)=C/C=C/C(C)=C/C=C/C=C(C)/C=C/C=C(C)/C=C/C2=C(C)C[C@@H](O)CC2(C)C)C(C)(C)CCC1
- H2O (WATER; mnx:WATER), H2O, charge 0, SMILES [H]O[H]
- reduced [2Fe-2S]-[ferredoxin] (MNXM1089882; rheaG:10001)
- all-trans-beta-carotene (MNXM1108250; chebi:17579), C40H56, charge 0, SMILES CC1=C(/C=C/C(C)=C/C=C/C(C)=C/C=C/C=C(C)/C=C/C=C(C)/C=C/C2=C(C)CCCC2(C)C)C(C)(C)CCC1
- O2 (MNXM735438; chebi:15379), O2, charge 0, SMILES O=O

The same reaction in each source database:
- Rhea 30323: all-trans-beta-carotene + 2 reduced [2Fe-2S]-[ferredoxin] + O2 + 2 H(+) = beta-cryptoxanthin + 2 oxidized [2Fe-2S]-[ferredoxin] + H2O
